L-threonyl-AMP(1-) (Homo sapiens): relations recorded in HumanCyc
Pathway Commons derived these pairs by rule from the database's reactions. Any PMIDs belong to those reactions, and may not test the pair.

L-threonyl-AMP(1-) is produced from L-threonine zwitterion.